MNXR186899: reaction in the MetaNetX namespace

Reaction: 4,6-pyruvyl-beta-D-galactosyl-(1->4)-beta-D-glucoronosyl-(1->3)-beta-D-galactosyl-(1->4)-beta-L-fucosyl-(1->4)-3-O-acetyl-alpha-L-fucosyl-(1->3)-beta-D-glucosyl-diphosphoundecaprenol (MNXM819610) [side 1] = 4,6-pyruvyl-beta-D-galactosyl-(1->4)-beta-D-glucoronosyl-(1->3)-beta-D-galactosyl-(1->4)-beta-L-fucosyl-(1->4)-3-O-acetyl-alpha-L-fucosyl-(1->3)-beta-D-glucosyl-diphosphoundecaprenol (MNXM819610) [side 2]
Mass and charge balanced. Transport between compartments.
Compounds:
- 4,6-pyruvyl-beta-D-galactosyl-(1->4)-beta-D-glucoronosyl-(1->3)-beta-D-galactosyl-(1->4)-beta-L-fucosyl-(1->4)-3-O-acetyl-alpha-L-fucosyl-(1->3)-beta-D-glucosyl-diphosphoundecaprenol (MNXM819610; seedM:cpd31712), C96H150O39P2, charge -4, SMILES C/C=C(/C)CC/C=C(/C)CC/C=C(/C)CC/C=C(/C)CC/C=C(/C)CC/C=C(/C)CC/C=C(/C)CC/C=C(/C)CC/C=C(\C)CC/C=C(\C)CC/C=C(\C)COP(=O)([O-])OP(=O)([O-])O[C@H]1O[C@@H](CO)[C@H](O)[C@@H](O[C@H]2O[C@H](C)[C@H](O[C@H]3O[C@@H](C)[C@@H](O[C@H]4O[C@@H](CO)[C@@H](O)[C@@H](O[C@H]5O[C@@H](C(=O)[O-])[C@H](O[C@@H]6O[C@@H]7CO[C@@](C)(C(=O)[O-])O[C@@H]7[C@H](O)[C@H]6O)[C@@H](O)[C@@H]5O)[C@@H]4O)[C@@H](O)[C@@H]3O)[C@H](OC(C)=O)[C@H]2O)[C@@H]1O

The same reaction in each source database:
- ModelSEED rxn46488: 4,6-pyruvyl-beta-D-galactosyl-(1->4)-beta-D-glucoronosyl-(1->3)-beta-D-galactosyl-(1->4)-beta-L-fucosyl-(1->4)-3-O-acetyl-alpha-L-fucosyl-(1->3)-beta-D-glucosyl-diphosphoundecaprenol [inside] = 4,6-pyruvyl-beta-D-galactosyl-(1->4)-beta-D-glucoronosyl-(1->3)-beta-D-galactosyl-(1->4)-beta-L-fucosyl-(1->4)-3-O-acetyl-alpha-L-fucosyl-(1->3)-beta-D-glucosyl-diphosphoundecaprenol [outside]
